NADH-quinone oxidoreductase subunit I (nuoI, PA2644); also called NADH dehydrogenase I subunit I, NDH-1 subunit I, NUO9

Organism: Pseudomonas aeruginosa PAO1
Location: Cell inner membrane; Peripheral membrane protein (Potential)
General function: Involved in electron carrier activity
Specific function: NDH-1 shuttles electrons from NADH, via FMN and iron- sulfur (Fe-S) centers, to quinones in the respiratory chain. The immediate electron acceptor for the enzyme in this species is believed to be ubiquinone. Couples the redox reaction to proton translocation (for every two electrons transferred, four hydrogen ions are translocated across the cytoplasmic membrane), and thus conserves the redox energy in a proton gradient

Reactions:
Ubiquinol-8 + Acceptor <=> Ubiquinone-1 + Reduced acceptor
"a menaquinone" + 4 Hydrogen ion + NADH => "a menaquinol" + NAD
4 Hydrogen ion + NADH + "a menaquinone" => NAD + "a menaquinol"
NADH + Hydrogen ion + ETR-Quinones => NAD+ + ETR-Quinols

Metabolites:
2-Demethylmenaquinol 8; 2-Demethylmenaquinone 8; Hydrogen ion; Hydroquinone; Menaquinol 8; NAD; NADH; Quinone; Ubiquinol-1; Ubiquinol-8; Ubiquinone-1; Ubiquinone-8

Gene Ontology:
Component: cell part; membrane
Function: 4 iron, 4 sulfur cluster binding; binding; catalytic activity; electron carrier activity; iron-sulfur cluster binding; metal cluster binding; oxidoreductase activity; oxidoreductase activity, acting on NADH or NADPH
Process: metabolic process; oxidation reduction